2,2',3',4,4',5-hexachlorobiphenyl (part 16 of 17)
Mus musculus, Comparative Toxicogenomics Database, MeSH C029790

- [2,4,4'-trichlorobiphenyl co-treated with 2,5,2',5'-tetrachlorobiphenyl co-treated with 2,4,5,2',5'-pentachlorobiphenyl co-treated with 2,2',3',4,4',5-hexachlorobiphenyl co-treated with 2,4,5,2',4',5'-hexachlorobiphenyl co-treated with PCB 180] results in decreased expression of TLL1 mRNA (PMID 25510870)
- [2,4,4'-trichlorobiphenyl co-treated with 2,5,2',5'-tetrachlorobiphenyl co-treated with 2,4,5,2',5'-pentachlorobiphenyl co-treated with 2,2',3',4,4',5-hexachlorobiphenyl co-treated with 2,4,5,2',4',5'-hexachlorobiphenyl co-treated with PCB 180] results in decreased expression of TLN2 mRNA (PMID 25510870)
- [2,4,4'-trichlorobiphenyl co-treated with 2,5,2',5'-tetrachlorobiphenyl co-treated with 2,4,5,2',5'-pentachlorobiphenyl co-treated with 2,2',3',4,4',5-hexachlorobiphenyl co-treated with 2,4,5,2',4',5'-hexachlorobiphenyl co-treated with PCB 180] results in decreased expression of TLR11 mRNA (PMID 25510870)
- [2,4,4'-trichlorobiphenyl co-treated with 2,5,2',5'-tetrachlorobiphenyl co-treated with 2,4,5,2',5'-pentachlorobiphenyl co-treated with 2,2',3',4,4',5-hexachlorobiphenyl co-treated with 2,4,5,2',4',5'-hexachlorobiphenyl co-treated with PCB 180] results in decreased expression of TM4SF20 mRNA (PMID 25510870)
- [2,4,4'-trichlorobiphenyl co-treated with 2,5,2',5'-tetrachlorobiphenyl co-treated with 2,4,5,2',5'-pentachlorobiphenyl co-treated with 2,2',3',4,4',5-hexachlorobiphenyl co-treated with 2,4,5,2',4',5'-hexachlorobiphenyl co-treated with PCB 180] results in decreased expression of TM6SF2 mRNA (PMID 25510870)
- [2,4,4'-trichlorobiphenyl co-treated with 2,5,2',5'-tetrachlorobiphenyl co-treated with 2,4,5,2',5'-pentachlorobiphenyl co-treated with 2,2',3',4,4',5-hexachlorobiphenyl co-treated with 2,4,5,2',4',5'-hexachlorobiphenyl co-treated with PCB 180] results in increased expression of TMED5 mRNA (PMID 25510870)
- [2,4,4'-trichlorobiphenyl co-treated with 2,5,2',5'-tetrachlorobiphenyl co-treated with 2,4,5,2',5'-pentachlorobiphenyl co-treated with 2,2',3',4,4',5-hexachlorobiphenyl co-treated with 2,4,5,2',4',5'-hexachlorobiphenyl co-treated with PCB 180] results in increased expression of TMED9 mRNA (PMID 25510870)
- [2,4,4'-trichlorobiphenyl co-treated with 2,5,2',5'-tetrachlorobiphenyl co-treated with 2,4,5,2',5'-pentachlorobiphenyl co-treated with 2,2',3',4,4',5-hexachlorobiphenyl co-treated with 2,4,5,2',4',5'-hexachlorobiphenyl co-treated with PCB 180] results in decreased expression of TMEM130 mRNA (PMID 25510870)
- [2,4,4'-trichlorobiphenyl co-treated with 2,5,2',5'-tetrachlorobiphenyl co-treated with 2,4,5,2',5'-pentachlorobiphenyl co-treated with 2,2',3',4,4',5-hexachlorobiphenyl co-treated with 2,4,5,2',4',5'-hexachlorobiphenyl co-treated with PCB 180] results in decreased expression of TMEM132E mRNA (PMID 25510870)
- [2,4,4'-trichlorobiphenyl co-treated with 2,5,2',5'-tetrachlorobiphenyl co-treated with 2,4,5,2',5'-pentachlorobiphenyl co-treated with 2,2',3',4,4',5-hexachlorobiphenyl co-treated with 2,4,5,2',4',5'-hexachlorobiphenyl co-treated with PCB 180] results in decreased expression of TMEM160 mRNA (PMID 25510870)
- [2,4,4'-trichlorobiphenyl co-treated with 2,5,2',5'-tetrachlorobiphenyl co-treated with 2,4,5,2',5'-pentachlorobiphenyl co-treated with 2,2',3',4,4',5-hexachlorobiphenyl co-treated with 2,4,5,2',4',5'-hexachlorobiphenyl co-treated with PCB 180] results in decreased expression of TMEM163 mRNA (PMID 25510870)
- [2,4,4'-trichlorobiphenyl co-treated with 2,5,2',5'-tetrachlorobiphenyl co-treated with 2,4,5,2',5'-pentachlorobiphenyl co-treated with 2,2',3',4,4',5-hexachlorobiphenyl co-treated with 2,4,5,2',4',5'-hexachlorobiphenyl co-treated with PCB 180] results in increased expression of TMEM171 mRNA (PMID 25510870)
- [2,4,4'-trichlorobiphenyl co-treated with 2,5,2',5'-tetrachlorobiphenyl co-treated with 2,4,5,2',5'-pentachlorobiphenyl co-treated with 2,2',3',4,4',5-hexachlorobiphenyl co-treated with 2,4,5,2',4',5'-hexachlorobiphenyl co-treated with PCB 180] results in decreased expression of TMEM179 mRNA (PMID 25510870)
- [2,4,4'-trichlorobiphenyl co-treated with 2,5,2',5'-tetrachlorobiphenyl co-treated with 2,4,5,2',5'-pentachlorobiphenyl co-treated with 2,2',3',4,4',5-hexachlorobiphenyl co-treated with 2,4,5,2',4',5'-hexachlorobiphenyl co-treated with PCB 180] results in decreased expression of TMEM181A mRNA (PMID 25510870)
- [2,4,4'-trichlorobiphenyl co-treated with 2,5,2',5'-tetrachlorobiphenyl co-treated with 2,4,5,2',5'-pentachlorobiphenyl co-treated with 2,2',3',4,4',5-hexachlorobiphenyl co-treated with 2,4,5,2',4',5'-hexachlorobiphenyl co-treated with PCB 180] results in decreased expression of TMEM181B-PS mRNA (PMID 25510870)
- [2,4,4'-trichlorobiphenyl co-treated with 2,5,2',5'-tetrachlorobiphenyl co-treated with 2,4,5,2',5'-pentachlorobiphenyl co-treated with 2,2',3',4,4',5-hexachlorobiphenyl co-treated with 2,4,5,2',4',5'-hexachlorobiphenyl co-treated with PCB 180] results in decreased expression of TMEM229B mRNA (PMID 25510870)
- [2,4,4'-trichlorobiphenyl co-treated with 2,5,2',5'-tetrachlorobiphenyl co-treated with 2,4,5,2',5'-pentachlorobiphenyl co-treated with 2,2',3',4,4',5-hexachlorobiphenyl co-treated with 2,4,5,2',4',5'-hexachlorobiphenyl co-treated with PCB 180] results in increased expression of TMEM252 mRNA (PMID 25510870)
- [2,4,4'-trichlorobiphenyl co-treated with 2,5,2',5'-tetrachlorobiphenyl co-treated with 2,4,5,2',5'-pentachlorobiphenyl co-treated with 2,2',3',4,4',5-hexachlorobiphenyl co-treated with 2,4,5,2',4',5'-hexachlorobiphenyl co-treated with PCB 180] results in decreased expression of TMEM255A mRNA (PMID 25510870)
- [2,4,4'-trichlorobiphenyl co-treated with 2,5,2',5'-tetrachlorobiphenyl co-treated with 2,4,5,2',5'-pentachlorobiphenyl co-treated with 2,2',3',4,4',5-hexachlorobiphenyl co-treated with 2,4,5,2',4',5'-hexachlorobiphenyl co-treated with PCB 180] results in decreased expression of TMEM38A mRNA (PMID 25510870)
- [2,4,4'-trichlorobiphenyl co-treated with 2,5,2',5'-tetrachlorobiphenyl co-treated with 2,4,5,2',5'-pentachlorobiphenyl co-treated with 2,2',3',4,4',5-hexachlorobiphenyl co-treated with 2,4,5,2',4',5'-hexachlorobiphenyl co-treated with PCB 180] results in increased expression of TMEM51OS1 mRNA (PMID 25510870)
- [2,4,4'-trichlorobiphenyl co-treated with 2,5,2',5'-tetrachlorobiphenyl co-treated with 2,4,5,2',5'-pentachlorobiphenyl co-treated with 2,2',3',4,4',5-hexachlorobiphenyl co-treated with 2,4,5,2',4',5'-hexachlorobiphenyl co-treated with PCB 180] results in decreased expression of TMPRSS11A mRNA (PMID 25510870)
- [2,4,4'-trichlorobiphenyl co-treated with 2,5,2',5'-tetrachlorobiphenyl co-treated with 2,4,5,2',5'-pentachlorobiphenyl co-treated with 2,2',3',4,4',5-hexachlorobiphenyl co-treated with 2,4,5,2',4',5'-hexachlorobiphenyl co-treated with PCB 180] results in increased expression of TMPRSS13 mRNA (PMID 25510870)
- [2,4,4'-trichlorobiphenyl co-treated with 2,5,2',5'-tetrachlorobiphenyl co-treated with 2,4,5,2',5'-pentachlorobiphenyl co-treated with 2,2',3',4,4',5-hexachlorobiphenyl co-treated with 2,4,5,2',4',5'-hexachlorobiphenyl co-treated with PCB 180] results in decreased expression of TMPRSS2 mRNA (PMID 25510870)
- [2,4,4'-trichlorobiphenyl co-treated with 2,5,2',5'-tetrachlorobiphenyl co-treated with 2,4,5,2',5'-pentachlorobiphenyl co-treated with 2,2',3',4,4',5-hexachlorobiphenyl co-treated with 2,4,5,2',4',5'-hexachlorobiphenyl co-treated with PCB 180] results in decreased expression of TMT1A3 mRNA (PMID 25510870)
- [2,4,4'-trichlorobiphenyl co-treated with 2,5,2',5'-tetrachlorobiphenyl co-treated with 2,4,5,2',5'-pentachlorobiphenyl co-treated with 2,2',3',4,4',5-hexachlorobiphenyl co-treated with 2,4,5,2',4',5'-hexachlorobiphenyl co-treated with PCB 180] results in decreased expression of TMTC3 mRNA (PMID 25510870)
- [2,4,4'-trichlorobiphenyl co-treated with 2,5,2',5'-tetrachlorobiphenyl co-treated with 2,4,5,2',5'-pentachlorobiphenyl co-treated with 2,2',3',4,4',5-hexachlorobiphenyl co-treated with 2,4,5,2',4',5'-hexachlorobiphenyl co-treated with PCB 180] results in decreased expression of TNFRSF8 mRNA (PMID 25510870)
- [2,4,4'-trichlorobiphenyl co-treated with 2,5,2',5'-tetrachlorobiphenyl co-treated with 2,4,5,2',5'-pentachlorobiphenyl co-treated with 2,2',3',4,4',5-hexachlorobiphenyl co-treated with 2,4,5,2',4',5'-hexachlorobiphenyl co-treated with PCB 180] results in decreased expression of TNFRSF9 mRNA (PMID 25510870)
- [2,4,4'-trichlorobiphenyl co-treated with 2,5,2',5'-tetrachlorobiphenyl co-treated with 2,4,5,2',5'-pentachlorobiphenyl co-treated with 2,2',3',4,4',5-hexachlorobiphenyl co-treated with 2,4,5,2',4',5'-hexachlorobiphenyl co-treated with PCB 180] results in decreased expression of TNFSF12 mRNA (PMID 25510870)
- [2,4,4'-trichlorobiphenyl co-treated with 2,5,2',5'-tetrachlorobiphenyl co-treated with 2,4,5,2',5'-pentachlorobiphenyl co-treated with 2,2',3',4,4',5-hexachlorobiphenyl co-treated with 2,4,5,2',4',5'-hexachlorobiphenyl co-treated with PCB 180] results in decreased expression of TNIP3 mRNA (PMID 25510870)
- [2,4,4'-trichlorobiphenyl co-treated with 2,5,2',5'-tetrachlorobiphenyl co-treated with 2,4,5,2',5'-pentachlorobiphenyl co-treated with 2,2',3',4,4',5-hexachlorobiphenyl co-treated with 2,4,5,2',4',5'-hexachlorobiphenyl co-treated with PCB 180] results in increased expression of TNRC18 mRNA (PMID 25510870)
- [2,4,4'-trichlorobiphenyl co-treated with 2,5,2',5'-tetrachlorobiphenyl co-treated with 2,4,5,2',5'-pentachlorobiphenyl co-treated with 2,2',3',4,4',5-hexachlorobiphenyl co-treated with 2,4,5,2',4',5'-hexachlorobiphenyl co-treated with PCB 180] results in decreased expression of TNS3 mRNA (PMID 25510870)
- [2,4,4'-trichlorobiphenyl co-treated with 2,5,2',5'-tetrachlorobiphenyl co-treated with 2,4,5,2',5'-pentachlorobiphenyl co-treated with 2,2',3',4,4',5-hexachlorobiphenyl co-treated with 2,4,5,2',4',5'-hexachlorobiphenyl co-treated with PCB 180] results in decreased expression of TOMM7 mRNA (PMID 25510870)
- [2,4,4'-trichlorobiphenyl co-treated with 2,5,2',5'-tetrachlorobiphenyl co-treated with 2,4,5,2',5'-pentachlorobiphenyl co-treated with 2,2',3',4,4',5-hexachlorobiphenyl co-treated with 2,4,5,2',4',5'-hexachlorobiphenyl co-treated with PCB 180] results in increased expression of TOP2A mRNA (PMID 25510870)
- [2,4,4'-trichlorobiphenyl co-treated with 2,5,2',5'-tetrachlorobiphenyl co-treated with 2,4,5,2',5'-pentachlorobiphenyl co-treated with 2,2',3',4,4',5-hexachlorobiphenyl co-treated with 2,4,5,2',4',5'-hexachlorobiphenyl co-treated with PCB 180] results in decreased expression of TOPAZ1 mRNA (PMID 25510870)
- [2,4,4'-trichlorobiphenyl co-treated with 2,5,2',5'-tetrachlorobiphenyl co-treated with 2,4,5,2',5'-pentachlorobiphenyl co-treated with 2,2',3',4,4',5-hexachlorobiphenyl co-treated with 2,4,5,2',4',5'-hexachlorobiphenyl co-treated with PCB 180] results in increased expression of TOPBP1 mRNA (PMID 25510870)
- [2,4,4'-trichlorobiphenyl co-treated with 2,5,2',5'-tetrachlorobiphenyl co-treated with 2,4,5,2',5'-pentachlorobiphenyl co-treated with 2,2',3',4,4',5-hexachlorobiphenyl co-treated with 2,4,5,2',4',5'-hexachlorobiphenyl co-treated with PCB 180] results in decreased expression of TOR3A mRNA (PMID 25510870)
- [2,4,4'-trichlorobiphenyl co-treated with 2,5,2',5'-tetrachlorobiphenyl co-treated with 2,4,5,2',5'-pentachlorobiphenyl co-treated with 2,2',3',4,4',5-hexachlorobiphenyl co-treated with 2,4,5,2',4',5'-hexachlorobiphenyl co-treated with PCB 180] results in increased expression of TOX3 mRNA (PMID 25510870)
- [2,4,4'-trichlorobiphenyl co-treated with 2,5,2',5'-tetrachlorobiphenyl co-treated with 2,4,5,2',5'-pentachlorobiphenyl co-treated with 2,2',3',4,4',5-hexachlorobiphenyl co-treated with 2,4,5,2',4',5'-hexachlorobiphenyl co-treated with PCB 180] results in decreased expression of TPGS1 mRNA (PMID 25510870)
- [2,4,4'-trichlorobiphenyl co-treated with 2,5,2',5'-tetrachlorobiphenyl co-treated with 2,4,5,2',5'-pentachlorobiphenyl co-treated with 2,2',3',4,4',5-hexachlorobiphenyl co-treated with 2,4,5,2',4',5'-hexachlorobiphenyl co-treated with PCB 180] results in decreased expression of TPM3 mRNA (PMID 25510870)
- [2,4,4'-trichlorobiphenyl co-treated with 2,5,2',5'-tetrachlorobiphenyl co-treated with 2,4,5,2',5'-pentachlorobiphenyl co-treated with 2,2',3',4,4',5-hexachlorobiphenyl co-treated with 2,4,5,2',4',5'-hexachlorobiphenyl co-treated with PCB 180] results in increased expression of TPM4 mRNA (PMID 25510870)
- [2,4,4'-trichlorobiphenyl co-treated with 2,5,2',5'-tetrachlorobiphenyl co-treated with 2,4,5,2',5'-pentachlorobiphenyl co-treated with 2,2',3',4,4',5-hexachlorobiphenyl co-treated with 2,4,5,2',4',5'-hexachlorobiphenyl co-treated with PCB 180] results in increased expression of TPX2 mRNA (PMID 25510870)
- [2,4,4'-trichlorobiphenyl co-treated with 2,5,2',5'-tetrachlorobiphenyl co-treated with 2,4,5,2',5'-pentachlorobiphenyl co-treated with 2,2',3',4,4',5-hexachlorobiphenyl co-treated with 2,4,5,2',4',5'-hexachlorobiphenyl co-treated with PCB 180] results in increased expression of TRAIP mRNA (PMID 25510870)
- [2,4,4'-trichlorobiphenyl co-treated with 2,5,2',5'-tetrachlorobiphenyl co-treated with 2,4,5,2',5'-pentachlorobiphenyl co-treated with 2,2',3',4,4',5-hexachlorobiphenyl co-treated with 2,4,5,2',4',5'-hexachlorobiphenyl co-treated with PCB 180] results in decreased expression of TRANK1 mRNA (PMID 25510870)
- [2,4,4'-trichlorobiphenyl co-treated with 2,5,2',5'-tetrachlorobiphenyl co-treated with 2,4,5,2',5'-pentachlorobiphenyl co-treated with 2,2',3',4,4',5-hexachlorobiphenyl co-treated with 2,4,5,2',4',5'-hexachlorobiphenyl co-treated with PCB 180] results in decreased expression of TRAV3-4 mRNA (PMID 25510870)
- [2,4,4'-trichlorobiphenyl co-treated with 2,5,2',5'-tetrachlorobiphenyl co-treated with 2,4,5,2',5'-pentachlorobiphenyl co-treated with 2,2',3',4,4',5-hexachlorobiphenyl co-treated with 2,4,5,2',4',5'-hexachlorobiphenyl co-treated with PCB 180] results in decreased expression of TRAV7-4 mRNA (PMID 25510870)
- [2,4,4'-trichlorobiphenyl co-treated with 2,5,2',5'-tetrachlorobiphenyl co-treated with 2,4,5,2',5'-pentachlorobiphenyl co-treated with 2,2',3',4,4',5-hexachlorobiphenyl co-treated with 2,4,5,2',4',5'-hexachlorobiphenyl co-treated with PCB 180] results in decreased expression of TRBV1 mRNA (PMID 25510870)
- [2,4,4'-trichlorobiphenyl co-treated with 2,5,2',5'-tetrachlorobiphenyl co-treated with 2,4,5,2',5'-pentachlorobiphenyl co-treated with 2,2',3',4,4',5-hexachlorobiphenyl co-treated with 2,4,5,2',4',5'-hexachlorobiphenyl co-treated with PCB 180] results in decreased expression of TRDN mRNA (PMID 25510870)
- [2,4,4'-trichlorobiphenyl co-treated with 2,5,2',5'-tetrachlorobiphenyl co-treated with 2,4,5,2',5'-pentachlorobiphenyl co-treated with 2,2',3',4,4',5-hexachlorobiphenyl co-treated with 2,4,5,2',4',5'-hexachlorobiphenyl co-treated with PCB 180] results in increased expression of TRIM59 mRNA (PMID 25510870)
- [2,4,4'-trichlorobiphenyl co-treated with 2,5,2',5'-tetrachlorobiphenyl co-treated with 2,4,5,2',5'-pentachlorobiphenyl co-treated with 2,2',3',4,4',5-hexachlorobiphenyl co-treated with 2,4,5,2',4',5'-hexachlorobiphenyl co-treated with PCB 180] results in increased expression of TRIOBP mRNA (PMID 25510870)
- [2,4,4'-trichlorobiphenyl co-treated with 2,5,2',5'-tetrachlorobiphenyl co-treated with 2,4,5,2',5'-pentachlorobiphenyl co-treated with 2,2',3',4,4',5-hexachlorobiphenyl co-treated with 2,4,5,2',4',5'-hexachlorobiphenyl co-treated with PCB 180] results in increased expression of TRIP13 mRNA (PMID 25510870)
- [2,4,4'-trichlorobiphenyl co-treated with 2,5,2',5'-tetrachlorobiphenyl co-treated with 2,4,5,2',5'-pentachlorobiphenyl co-treated with 2,2',3',4,4',5-hexachlorobiphenyl co-treated with 2,4,5,2',4',5'-hexachlorobiphenyl co-treated with PCB 180] results in increased expression of TROAP mRNA (PMID 25510870)
- [2,4,4'-trichlorobiphenyl co-treated with 2,5,2',5'-tetrachlorobiphenyl co-treated with 2,4,5,2',5'-pentachlorobiphenyl co-treated with 2,2',3',4,4',5-hexachlorobiphenyl co-treated with 2,4,5,2',4',5'-hexachlorobiphenyl co-treated with PCB 180] results in increased expression of TRP53 mRNA (PMID 25510870)
- [2,4,4'-trichlorobiphenyl co-treated with 2,5,2',5'-tetrachlorobiphenyl co-treated with 2,4,5,2',5'-pentachlorobiphenyl co-treated with 2,2',3',4,4',5-hexachlorobiphenyl co-treated with 2,4,5,2',4',5'-hexachlorobiphenyl co-treated with PCB 180] results in increased expression of TRP53 protein (PMID 25510870)
- [2,4,4'-trichlorobiphenyl co-treated with 2,5,2',5'-tetrachlorobiphenyl co-treated with 2,4,5,2',5'-pentachlorobiphenyl co-treated with 2,2',3',4,4',5-hexachlorobiphenyl co-treated with 2,4,5,2',4',5'-hexachlorobiphenyl co-treated with PCB 180] results in increased expression of TRP53I11 mRNA (PMID 25510870)
- [2,4,4'-trichlorobiphenyl co-treated with 2,5,2',5'-tetrachlorobiphenyl co-treated with 2,4,5,2',5'-pentachlorobiphenyl co-treated with 2,2',3',4,4',5-hexachlorobiphenyl co-treated with 2,4,5,2',4',5'-hexachlorobiphenyl co-treated with PCB 180] results in decreased expression of TRPC7 mRNA (PMID 25510870)
- [2,4,4'-trichlorobiphenyl co-treated with 2,5,2',5'-tetrachlorobiphenyl co-treated with 2,4,5,2',5'-pentachlorobiphenyl co-treated with 2,2',3',4,4',5-hexachlorobiphenyl co-treated with 2,4,5,2',4',5'-hexachlorobiphenyl co-treated with PCB 180] results in decreased expression of TSGA13 mRNA (PMID 25510870)
- [2,4,4'-trichlorobiphenyl co-treated with 2,5,2',5'-tetrachlorobiphenyl co-treated with 2,4,5,2',5'-pentachlorobiphenyl co-treated with 2,2',3',4,4',5-hexachlorobiphenyl co-treated with 2,4,5,2',4',5'-hexachlorobiphenyl co-treated with PCB 180] results in increased expression of TSHZ2 mRNA (PMID 25510870)
- [2,4,4'-trichlorobiphenyl co-treated with 2,5,2',5'-tetrachlorobiphenyl co-treated with 2,4,5,2',5'-pentachlorobiphenyl co-treated with 2,2',3',4,4',5-hexachlorobiphenyl co-treated with 2,4,5,2',4',5'-hexachlorobiphenyl co-treated with PCB 180] results in increased expression of TSPAN18 mRNA (PMID 25510870)
- [2,4,4'-trichlorobiphenyl co-treated with 2,5,2',5'-tetrachlorobiphenyl co-treated with 2,4,5,2',5'-pentachlorobiphenyl co-treated with 2,2',3',4,4',5-hexachlorobiphenyl co-treated with 2,4,5,2',4',5'-hexachlorobiphenyl co-treated with PCB 180] results in decreased expression of TSPAN2 mRNA (PMID 25510870)
- [2,4,4'-trichlorobiphenyl co-treated with 2,5,2',5'-tetrachlorobiphenyl co-treated with 2,4,5,2',5'-pentachlorobiphenyl co-treated with 2,2',3',4,4',5-hexachlorobiphenyl co-treated with 2,4,5,2',4',5'-hexachlorobiphenyl co-treated with PCB 180] results in decreased expression of TSPEAR mRNA (PMID 25510870)
- [2,4,4'-trichlorobiphenyl co-treated with 2,5,2',5'-tetrachlorobiphenyl co-treated with 2,4,5,2',5'-pentachlorobiphenyl co-treated with 2,2',3',4,4',5-hexachlorobiphenyl co-treated with 2,4,5,2',4',5'-hexachlorobiphenyl co-treated with PCB 180] results in increased expression of TTC28 mRNA (PMID 25510870)
- [2,4,4'-trichlorobiphenyl co-treated with 2,5,2',5'-tetrachlorobiphenyl co-treated with 2,4,5,2',5'-pentachlorobiphenyl co-treated with 2,2',3',4,4',5-hexachlorobiphenyl co-treated with 2,4,5,2',4',5'-hexachlorobiphenyl co-treated with PCB 180] results in decreased expression of TTC3 mRNA (PMID 25510870)
- [2,4,4'-trichlorobiphenyl co-treated with 2,5,2',5'-tetrachlorobiphenyl co-treated with 2,4,5,2',5'-pentachlorobiphenyl co-treated with 2,2',3',4,4',5-hexachlorobiphenyl co-treated with 2,4,5,2',4',5'-hexachlorobiphenyl co-treated with PCB 180] results in decreased expression of TTC36 mRNA (PMID 25510870)
- [2,4,4'-trichlorobiphenyl co-treated with 2,5,2',5'-tetrachlorobiphenyl co-treated with 2,4,5,2',5'-pentachlorobiphenyl co-treated with 2,2',3',4,4',5-hexachlorobiphenyl co-treated with 2,4,5,2',4',5'-hexachlorobiphenyl co-treated with PCB 180] results in decreased expression of TTC39A mRNA (PMID 25510870)
- [2,4,4'-trichlorobiphenyl co-treated with 2,5,2',5'-tetrachlorobiphenyl co-treated with 2,4,5,2',5'-pentachlorobiphenyl co-treated with 2,2',3',4,4',5-hexachlorobiphenyl co-treated with 2,4,5,2',4',5'-hexachlorobiphenyl co-treated with PCB 180] results in increased expression of TTF2 mRNA (PMID 25510870)
- [2,4,4'-trichlorobiphenyl co-treated with 2,5,2',5'-tetrachlorobiphenyl co-treated with 2,4,5,2',5'-pentachlorobiphenyl co-treated with 2,2',3',4,4',5-hexachlorobiphenyl co-treated with 2,4,5,2',4',5'-hexachlorobiphenyl co-treated with PCB 180] results in increased expression of TTK mRNA (PMID 25510870)
- [2,4,4'-trichlorobiphenyl co-treated with 2,5,2',5'-tetrachlorobiphenyl co-treated with 2,4,5,2',5'-pentachlorobiphenyl co-treated with 2,2',3',4,4',5-hexachlorobiphenyl co-treated with 2,4,5,2',4',5'-hexachlorobiphenyl co-treated with PCB 180] results in decreased expression of TTLL13 mRNA (PMID 25510870)
- [2,4,4'-trichlorobiphenyl co-treated with 2,5,2',5'-tetrachlorobiphenyl co-treated with 2,4,5,2',5'-pentachlorobiphenyl co-treated with 2,2',3',4,4',5-hexachlorobiphenyl co-treated with 2,4,5,2',4',5'-hexachlorobiphenyl co-treated with PCB 180] results in decreased expression of TTLL5 mRNA (PMID 25510870)
- [2,4,4'-trichlorobiphenyl co-treated with 2,5,2',5'-tetrachlorobiphenyl co-treated with 2,4,5,2',5'-pentachlorobiphenyl co-treated with 2,2',3',4,4',5-hexachlorobiphenyl co-treated with 2,4,5,2',4',5'-hexachlorobiphenyl co-treated with PCB 180] results in decreased expression of TTLL7 mRNA (PMID 25510870)
- [2,4,4'-trichlorobiphenyl co-treated with 2,5,2',5'-tetrachlorobiphenyl co-treated with 2,4,5,2',5'-pentachlorobiphenyl co-treated with 2,2',3',4,4',5-hexachlorobiphenyl co-treated with 2,4,5,2',4',5'-hexachlorobiphenyl co-treated with PCB 180] results in decreased expression of TTPA mRNA (PMID 25510870)
- [2,4,4'-trichlorobiphenyl co-treated with 2,5,2',5'-tetrachlorobiphenyl co-treated with 2,4,5,2',5'-pentachlorobiphenyl co-treated with 2,2',3',4,4',5-hexachlorobiphenyl co-treated with 2,4,5,2',4',5'-hexachlorobiphenyl co-treated with PCB 180] results in decreased expression of TTR mRNA (PMID 25510870)
- [2,4,4'-trichlorobiphenyl co-treated with 2,5,2',5'-tetrachlorobiphenyl co-treated with 2,4,5,2',5'-pentachlorobiphenyl co-treated with 2,2',3',4,4',5-hexachlorobiphenyl co-treated with 2,4,5,2',4',5'-hexachlorobiphenyl co-treated with PCB 180] results in decreased expression of TUBA3A mRNA (PMID 25510870)
- [2,4,4'-trichlorobiphenyl co-treated with 2,5,2',5'-tetrachlorobiphenyl co-treated with 2,4,5,2',5'-pentachlorobiphenyl co-treated with 2,2',3',4,4',5-hexachlorobiphenyl co-treated with 2,4,5,2',4',5'-hexachlorobiphenyl co-treated with PCB 180] results in decreased expression of TUBA8 mRNA (PMID 25510870)
- [2,4,4'-trichlorobiphenyl co-treated with 2,5,2',5'-tetrachlorobiphenyl co-treated with 2,4,5,2',5'-pentachlorobiphenyl co-treated with 2,2',3',4,4',5-hexachlorobiphenyl co-treated with 2,4,5,2',4',5'-hexachlorobiphenyl co-treated with PCB 180] results in increased expression of TUBA-RS1 mRNA (PMID 25510870)
- [2,4,4'-trichlorobiphenyl co-treated with 2,5,2',5'-tetrachlorobiphenyl co-treated with 2,4,5,2',5'-pentachlorobiphenyl co-treated with 2,2',3',4,4',5-hexachlorobiphenyl co-treated with 2,4,5,2',4',5'-hexachlorobiphenyl co-treated with PCB 180] results in decreased expression of TUBG2 mRNA (PMID 25510870)
- [2,4,4'-trichlorobiphenyl co-treated with 2,5,2',5'-tetrachlorobiphenyl co-treated with 2,4,5,2',5'-pentachlorobiphenyl co-treated with 2,2',3',4,4',5-hexachlorobiphenyl co-treated with 2,4,5,2',4',5'-hexachlorobiphenyl co-treated with PCB 180] results in increased expression of TUG1 mRNA (PMID 25510870)
- [2,4,4'-trichlorobiphenyl co-treated with 2,5,2',5'-tetrachlorobiphenyl co-treated with 2,4,5,2',5'-pentachlorobiphenyl co-treated with 2,2',3',4,4',5-hexachlorobiphenyl co-treated with 2,4,5,2',4',5'-hexachlorobiphenyl co-treated with PCB 180] results in increased expression of TYMS-PS mRNA (PMID 25510870)
- [2,4,4'-trichlorobiphenyl co-treated with 2,5,2',5'-tetrachlorobiphenyl co-treated with 2,4,5,2',5'-pentachlorobiphenyl co-treated with 2,2',3',4,4',5-hexachlorobiphenyl co-treated with 2,4,5,2',4',5'-hexachlorobiphenyl co-treated with PCB 180] results in decreased expression of UAP1L1 mRNA (PMID 25510870)
- [2,4,4'-trichlorobiphenyl co-treated with 2,5,2',5'-tetrachlorobiphenyl co-treated with 2,4,5,2',5'-pentachlorobiphenyl co-treated with 2,2',3',4,4',5-hexachlorobiphenyl co-treated with 2,4,5,2',4',5'-hexachlorobiphenyl co-treated with PCB 180] results in increased expression of UBE2C mRNA (PMID 25510870)
- [2,4,4'-trichlorobiphenyl co-treated with 2,5,2',5'-tetrachlorobiphenyl co-treated with 2,4,5,2',5'-pentachlorobiphenyl co-treated with 2,2',3',4,4',5-hexachlorobiphenyl co-treated with 2,4,5,2',4',5'-hexachlorobiphenyl co-treated with PCB 180] results in increased expression of UBE2T mRNA (PMID 25510870)
- [2,4,4'-trichlorobiphenyl co-treated with 2,5,2',5'-tetrachlorobiphenyl co-treated with 2,4,5,2',5'-pentachlorobiphenyl co-treated with 2,2',3',4,4',5-hexachlorobiphenyl co-treated with 2,4,5,2',4',5'-hexachlorobiphenyl co-treated with PCB 180] results in decreased expression of UBE2W mRNA (PMID 25510870)
- [2,4,4'-trichlorobiphenyl co-treated with 2,5,2',5'-tetrachlorobiphenyl co-treated with 2,4,5,2',5'-pentachlorobiphenyl co-treated with 2,2',3',4,4',5-hexachlorobiphenyl co-treated with 2,4,5,2',4',5'-hexachlorobiphenyl co-treated with PCB 180] results in increased expression of UBN2 mRNA (PMID 25510870)
- [2,4,4'-trichlorobiphenyl co-treated with 2,5,2',5'-tetrachlorobiphenyl co-treated with 2,4,5,2',5'-pentachlorobiphenyl co-treated with 2,2',3',4,4',5-hexachlorobiphenyl co-treated with 2,4,5,2',4',5'-hexachlorobiphenyl co-treated with PCB 180] results in decreased expression of UHMK1 mRNA (PMID 25510870)
- [2,4,4'-trichlorobiphenyl co-treated with 2,5,2',5'-tetrachlorobiphenyl co-treated with 2,4,5,2',5'-pentachlorobiphenyl co-treated with 2,2',3',4,4',5-hexachlorobiphenyl co-treated with 2,4,5,2',4',5'-hexachlorobiphenyl co-treated with PCB 180] results in increased expression of UHRF1 mRNA (PMID 25510870)
- [2,4,4'-trichlorobiphenyl co-treated with 2,5,2',5'-tetrachlorobiphenyl co-treated with 2,4,5,2',5'-pentachlorobiphenyl co-treated with 2,2',3',4,4',5-hexachlorobiphenyl co-treated with 2,4,5,2',4',5'-hexachlorobiphenyl co-treated with PCB 180] results in decreased expression of UIMC1 mRNA (PMID 25510870)
- [2,4,4'-trichlorobiphenyl co-treated with 2,5,2',5'-tetrachlorobiphenyl co-treated with 2,4,5,2',5'-pentachlorobiphenyl co-treated with 2,2',3',4,4',5-hexachlorobiphenyl co-treated with 2,4,5,2',4',5'-hexachlorobiphenyl co-treated with PCB 180] results in increased expression of ULBP1 mRNA (PMID 25510870)
- [2,4,4'-trichlorobiphenyl co-treated with 2,5,2',5'-tetrachlorobiphenyl co-treated with 2,4,5,2',5'-pentachlorobiphenyl co-treated with 2,2',3',4,4',5-hexachlorobiphenyl co-treated with 2,4,5,2',4',5'-hexachlorobiphenyl co-treated with PCB 180] results in increased expression of UNC45B mRNA (PMID 25510870)
- [2,4,4'-trichlorobiphenyl co-treated with 2,5,2',5'-tetrachlorobiphenyl co-treated with 2,4,5,2',5'-pentachlorobiphenyl co-treated with 2,2',3',4,4',5-hexachlorobiphenyl co-treated with 2,4,5,2',4',5'-hexachlorobiphenyl co-treated with PCB 180] results in decreased expression of UNC80 mRNA (PMID 25510870)
- [2,4,4'-trichlorobiphenyl co-treated with 2,5,2',5'-tetrachlorobiphenyl co-treated with 2,4,5,2',5'-pentachlorobiphenyl co-treated with 2,2',3',4,4',5-hexachlorobiphenyl co-treated with 2,4,5,2',4',5'-hexachlorobiphenyl co-treated with PCB 180] results in decreased expression of UQCR10 mRNA (PMID 25510870)
- [2,4,4'-trichlorobiphenyl co-treated with 2,5,2',5'-tetrachlorobiphenyl co-treated with 2,4,5,2',5'-pentachlorobiphenyl co-treated with 2,2',3',4,4',5-hexachlorobiphenyl co-treated with 2,4,5,2',4',5'-hexachlorobiphenyl co-treated with PCB 180] results in decreased expression of UQCR11 mRNA (PMID 25510870)
- [2,4,4'-trichlorobiphenyl co-treated with 2,5,2',5'-tetrachlorobiphenyl co-treated with 2,4,5,2',5'-pentachlorobiphenyl co-treated with 2,2',3',4,4',5-hexachlorobiphenyl co-treated with 2,4,5,2',4',5'-hexachlorobiphenyl co-treated with PCB 180] results in decreased expression of UQCRH mRNA (PMID 25510870)
- [2,4,4'-trichlorobiphenyl co-treated with 2,5,2',5'-tetrachlorobiphenyl co-treated with 2,4,5,2',5'-pentachlorobiphenyl co-treated with 2,2',3',4,4',5-hexachlorobiphenyl co-treated with 2,4,5,2',4',5'-hexachlorobiphenyl co-treated with PCB 180] results in decreased expression of URAD mRNA (PMID 25510870)
- [2,4,4'-trichlorobiphenyl co-treated with 2,5,2',5'-tetrachlorobiphenyl co-treated with 2,4,5,2',5'-pentachlorobiphenyl co-treated with 2,2',3',4,4',5-hexachlorobiphenyl co-treated with 2,4,5,2',4',5'-hexachlorobiphenyl co-treated with PCB 180] results in increased expression of URB1 mRNA (PMID 25510870)
- [2,4,4'-trichlorobiphenyl co-treated with 2,5,2',5'-tetrachlorobiphenyl co-treated with 2,4,5,2',5'-pentachlorobiphenyl co-treated with 2,2',3',4,4',5-hexachlorobiphenyl co-treated with 2,4,5,2',4',5'-hexachlorobiphenyl co-treated with PCB 180] results in increased expression of URB2 mRNA (PMID 25510870)
